Reaction: beta-nicotinamide D-riboside (MNXM1101283) + ubiquinol-8 (MNXM191) = ubiquinone-8 (MNXM1368798) + H(+) (MNXM1) + 1-(beta-D-ribofuranosyl)-1,4-dihydronicotinamide (MNXM6592)
Mass and charge balanced.
Compounds:
- beta-nicotinamide D-riboside (MNXM1101283; chebi:15927), C11H15N2O5, charge 1, SMILES NC(=O)C1=C[N+]([C@@H]2O[C@H](CO)[C@@H](O)[C@H]2O)=CC=C1
- ubiquinol-8 (MNXM191; chebi:61682), C49H76O4, charge 0, SMILES COC1=C(O)C(C)=C(C/C=C(\C)CC/C=C(\C)CC/C=C(\C)CC/C=C(\C)CC/C=C(\C)CC/C=C(\C)CC/C=C(\C)CCC=C(C)C)C(O)=C1OC
- ubiquinone-8 (MNXM1368798; chebi:61683), C49H74O4, charge 0, SMILES COC1=C(OC)C(=O)C(C/C=C(\C)CC/C=C(\C)CC/C=C(\C)CC/C=C(\C)CC/C=C(\C)CC/C=C(\C)CC/C=C(\C)CCC=C(C)C)=C(C)C1=O
- H(+) (MNXM1; mnx:PROTON), H, charge 1, SMILES [H+]
- 1-(beta-D-ribofuranosyl)-1,4-dihydronicotinamide (MNXM6592; chebi:55458), C11H16N2O5, charge 0, SMILES NC(=O)C1=CN([C@@H]2O[C@H](CO)[C@@H](O)[C@H]2O)C=CC1

The same reaction in each source database:
- ModelSEED: H+ + Reduced nicotinamide riboside + Ubiquinone-8 = N-Ribosylnicotinamide + Ubiquinol-8

Names: NAD(P)H:quinone oxidoreductase2 (misleading); 1-(beta-D-ribofuranosyl)-1,4-dihydronicotinamide:quinone oxidoreductase; 1.10.99.2-RXN.c.metaexp.CPD-9956_UBIQUINONE-8; N-ribosyldihydronicotinamide dehydrogenase (quinone); NAD(P)H:quinone oxidoreductase-2 (misleading); NQO2; NRH:quinone oxidoreductase 2; QR2; quinone reductase 2; ribosyldihydronicotinamide dehydrogenase (quinone)
EC numbers: 1.10.99.2 (Transferred entry: 1.10.5.1)
Source identifiers: ModelSEED rxn35612
MetaNetX MNXR180991
